CLTRN (Homo sapiens): relations recorded in Recon X
Pathway Commons derived these pairs by rule from the database's reactions. Any PMIDs belong to those reactions, and may not test the pair.

CLTRN catalyses a step that follows the step catalysed by ABCA1 [PMID 14770309, 14770310, 15632147, 18195088, 18400692, 19657969]; ATP1A1 [PMID 8833915, 9159180, 10456317, 15632147, 18195088, 18400692 and 2 more]; ATP1A2 [PMID 8833915, 9159180, 10456317, 15632147, 18195088, 18400692 and 2 more]; ATP1A3 [PMID 8833915, 9159180, 10456317, 15632147, 18195088, 18400692 and 2 more]; ATP1A4 [PMID 8833915, 9159180, 10456317, 15632147, 18195088, 18400692 and 2 more]; ATP1B1 [PMID 8833915, 9159180, 10456317, 15632147, 18195088, 18400692 and 2 more]; ATP1B2 [PMID 8833915, 9159180, 10456317, 15632147, 18195088, 18400692 and 2 more]; ATP1B3 [PMID 8833915, 9159180, 10456317, 15632147, 18195088, 18400692 and 2 more]; ATP1B4 [PMID 8833915, 9159180, 10456317, 15632147, 18195088, 18400692 and 2 more]; LPO [PMID 10753880, 15632147, 18195088, 18400692, 19184091, 19657969]; SLC12A1 [PMID 7629105, 8640224, 10617769, 12657561, 12739168, 15632147 and 4 more]; SLC12A4 [PMID 8663127, 10187864, 10347194, 10600773, 12657561, 12739168 and 6 more]; SLC12A5 [PMID 8663127, 10187864, 10347194, 10600773, 12657561, 12739168 and 6 more]; SLC12A6 [PMID 8663127, 10187864, 10347194, 10600773, 12657561, 12739168 and 6 more]; SLC12A7 [PMID 8663127, 10187864, 10347194, 10600773, 12657561, 12739168 and 6 more]; SLC13A1 [PMID 10811962, 11161786, 15632147, 18195088, 18400692, 19184091 and 1 more]; SLC13A2 [PMID 8946005, 8967342, 12177002, 12445824, 15632147, 18195088 and 3 more]; SLC13A3 [PMID 10099705, 10794676, 15632147, 18195088, 18400692, 19184091 and 1 more]; SLC13A4 [PMID 10535998, 15607730, 15632147, 18195088, 18400692, 19184091 and 1 more]; SLC13A5 [PMID 8946005, 8967342, 12177002, 12445824, 15632147, 18195088 and 3 more]; SLC17A1 [PMID 8815811, 12750889, 12759754, 12811560, 15632147, 18195088 and 3 more]; SLC17A2 [PMID 8815811, 12750889, 12759754, 12811560, 15632147, 18195088 and 3 more]; SLC17A3 [PMID 8815811, 12750889, 12759754, 12811560, 15632147, 18195088 and 3 more]; SLC17A4 [PMID 8815811, 12750889, 12759754, 12811560, 15632147, 18195088 and 3 more]; SLC1A4 [PMID 11824937, 14502423, 15632147, 18195088, 18400692, 19184091 and 1 more].
CLTRN catalyses a step that follows the step catalysed by SLC20A1 [PMID 8815811, 12750889, 12759754, 12811560, 15632147, 18195088 and 3 more]; SLC23A1 [PMID 10471399, 10556483, 10556521, 10631088, 15632147, 15705056 and 4 more]; SLC24A2 [PMID 9478004, 10484410, 10662833, 11294880, 12379639, 14770312 and 5 more]; SLC24A3 [PMID 9478004, 10484410, 10662833, 11294880, 12379639, 14770312 and 5 more]; SLC27A2 [PMID 10479480, 12856180, 15522816, 15632147, 18195088, 18400692 and 2 more]; SLC27A3 [PMID 9878842, 12856180, 15522816, 15632147, 18195088, 18400692 and 2 more]; SLC27A4 [PMID 9878842, 12856180, 15522816, 15632147, 18195088, 18400692 and 2 more]; SLC27A5 [PMID 10479480, 12856180, 15522816, 15632147, 18195088, 18400692 and 2 more]; SLC34A2 [PMID 8815811, 12750889, 12759754, 12811560, 15632147, 18195088 and 3 more]; SLC34A3 [PMID 8815811, 12750889, 12759754, 12811560, 15632147, 18195088 and 3 more]; SLC36A1 [PMID 11390972, 11959859, 15632147, 18195088, 18400692, 19657969]; SLC38A3 [PMID 10823827, 12845534, 15632147, 18195088, 18400692, 19184091 and 1 more]; SLC38A5 [PMID 10823827, 12845534, 15632147, 18195088, 18400692, 19184091 and 1 more]; SLC4A1 [PMID 11302728, 12027221, 14722772, 15632147, 18195088, 18400692 and 2 more]; SLC4A10 [PMID 14722772, 15632147, 18195088, 18400692, 19184091, 19657969]; SLC4A2 [PMID 11302728, 12027221, 14722772, 15632147, 18195088, 18400692 and 2 more]; SLC4A7 [PMID 10993873, 11875267, 14722772, 15632147, 18195088, 18400692 and 2 more]; SLC4A8 [PMID 14722772, 15632147, 18195088, 18400692, 19184091, 19657969]; SLC4A9 [PMID 11302728, 12027221, 14722772, 15632147, 18195088, 18400692 and 2 more]; SLC5A1 [PMID 1372904, 2490366, 7537337, 7789985, 8063771, 8559252 and 13 more]; SLC5A10 [PMID 1372904, 1415574, 7537337, 7789985, 8282810, 11133510 and 8 more]; SLC5A11 [PMID 1372904, 7537337, 7789985, 12039040, 12133831, 12748858 and 6 more]; SLC5A12 [PMID 1372904, 1415574, 7537337, 7789985, 8282810, 11133510 and 8 more]; SLC5A2 [PMID 1372904, 1415574, 7537337, 7789985, 8282810, 11133510 and 8 more]; SLC5A3 [PMID 1372904, 1415574, 2490366, 7537337, 7789985, 8063771 and 19 more].
CLTRN catalyses a step that follows the step catalysed by SLC5A5 [PMID 1372904, 2490366, 7537337, 7789985, 8063771, 8559252 and 13 more]; SLC5A7 [PMID 11027560, 11068039, 12675135, 15632147, 18195088, 18400692 and 2 more]; SLC5A9 [PMID 1372904, 1415574, 7537337, 7789985, 8282810, 11133510 and 9 more]; SLC6A1 [PMID 12719981, 15632147, 18195088, 18400692, 19184091, 19657969]; SLC6A11 [PMID 12719981, 15632147, 18195088, 18400692, 19184091, 19657969]; SLC6A12 [PMID 12719981, 15632147, 18195088, 18400692, 19184091, 19657969]; SLC6A13 [PMID 12719981, 15632147, 18195088, 18400692, 19184091, 19657969]; SLC6A2 [PMID 12719981, 15632147, 18195088, 18400692, 19184091, 19657969]; SLC6A3 [PMID 12719981, 15632147, 18195088, 18400692, 19184091, 19657969]; SLC6A4 [PMID 12719981, 15632147, 18195088, 18400692, 19184091, 19657969]; SLC6A5 [PMID 12719981, 15632147, 18195088, 18400692, 19184091, 19657969]; SLC6A6 [PMID 12719981, 15632147, 18195088, 18400692, 19184091, 19657969]; SLC6A7 [PMID 12719981, 15632147, 18195088, 18400692, 19184091, 19657969]; SLC6A8 [PMID 12719981, 15632147, 18195088, 18400692, 19184091, 19657969]; SLC7A5 [PMID 14770309, 14770310, 15632147, 18195088, 18400692, 19657969]; SLC7A6 [PMID 14770309, 14770310, 15632147, 18195088, 18400692, 19657969]; SLC7A9 [PMID 12811560, 15632147, 18195088, 18400692, 19184091, 19657969]; SLC8A2 [PMID 2484986, 12406570, 15632147, 18195088, 18400692, 19184091 and 1 more]; SLC9A1 [PMID 2536298, 2581505, 7631746, 7759094, 8199403, 8595899 and 8 more]; SLC9A2 [PMID 2536298, 2581505, 7631746, 7759094, 8199403, 8595899 and 8 more]; SLC9A3 [PMID 2536298, 2581505, 7631746, 7759094, 8199403, 8595899 and 8 more]; SLC9A4 [PMID 2536298, 2581505, 7631746, 7759094, 8199403, 8595899 and 8 more].
CLTRN catalyses a step that precedes the step catalysed by ABCA1 [PMID 14770309, 14770310, 15632147, 18195088, 18400692, 19657969]; ATP1A1 [PMID 8833915, 9159180, 10456317, 15632147, 18195088, 18400692 and 2 more]; ATP1A2 [PMID 8833915, 9159180, 10456317, 15632147, 18195088, 18400692 and 2 more]; ATP1A3 [PMID 8833915, 9159180, 10456317, 15632147, 18195088, 18400692 and 2 more]; ATP1A4 [PMID 8833915, 9159180, 10456317, 15632147, 18195088, 18400692 and 2 more]; ATP1B1 [PMID 8833915, 9159180, 10456317, 15632147, 18195088, 18400692 and 2 more]; ATP1B2 [PMID 8833915, 9159180, 10456317, 15632147, 18195088, 18400692 and 2 more]; ATP1B3 [PMID 8833915, 9159180, 10456317, 15632147, 18195088, 18400692 and 2 more]; ATP1B4 [PMID 8833915, 9159180, 10456317, 15632147, 18195088, 18400692 and 2 more]; DBT [PMID 675382, 3768405, 6250440, 12514185, 15632147, 18195088 and 3 more]; PEPD [PMID 2317925, 14580160, 15552267, 15632147, 18195088, 18340504 and 2 more]; PRDX6 [PMID 10753880, 15632147, 18195088, 18400692, 19184091, 19657969]; PRODH2 [PMID 10192398, 11458019, 15632147, 18195088, 18400692, 19657969]; SLC12A1 [PMID 7629105, 8640224, 10617769, 12657561, 12739168, 15632147 and 4 more]; SLC12A4 [PMID 8663127, 10187864, 10347194, 10600773, 12657561, 12739168 and 6 more]; SLC12A5 [PMID 8663127, 10187864, 10347194, 10600773, 12657561, 12739168 and 6 more]; SLC12A6 [PMID 8663127, 10187864, 10347194, 10600773, 12657561, 12739168 and 6 more]; SLC12A7 [PMID 8663127, 10187864, 10347194, 10600773, 12657561, 12739168 and 6 more]; SLC13A1 [PMID 10811962, 11161786, 15632147, 18195088, 18400692, 19184091 and 1 more]; SLC13A2 [PMID 8946005, 8967342, 12177002, 12445824, 15632147, 18195088 and 3 more]; SLC13A3 [PMID 10099705, 10794676, 15632147, 18195088, 18400692, 19184091 and 1 more]; SLC13A4 [PMID 10535998, 15607730, 15632147, 18195088, 18400692, 19184091 and 1 more]; SLC13A5 [PMID 8946005, 8967342, 12177002, 12445824, 15632147, 18195088 and 3 more]; SLC17A1 [PMID 8815811, 12750889, 12759754, 12811560, 15632147, 18195088 and 3 more]; SLC17A2 [PMID 8815811, 12750889, 12759754, 12811560, 15632147, 18195088 and 3 more].
CLTRN catalyses a step that precedes the step catalysed by SLC17A3 [PMID 8815811, 12750889, 12759754, 12811560, 15632147, 18195088 and 3 more]; SLC17A4 [PMID 8815811, 12750889, 12759754, 12811560, 15632147, 18195088 and 3 more]; SLC1A4 [PMID 11824937, 14502423, 15632147, 18195088, 18400692, 19184091 and 1 more]; SLC20A1 [PMID 8815811, 12750889, 12759754, 12811560, 15632147, 18195088 and 3 more]; SLC23A1 [PMID 10471399, 10556483, 10556521, 10631088, 15632147, 15705056 and 4 more]; SLC24A2 [PMID 9478004, 10484410, 10662833, 11294880, 12379639, 14770312 and 5 more]; SLC24A3 [PMID 9478004, 10484410, 10662833, 11294880, 12379639, 14770312 and 5 more]; SLC27A2 [PMID 10479480, 12856180, 15522816, 15632147, 18195088, 18400692 and 2 more]; SLC27A3 [PMID 9878842, 12856180, 15522816, 15632147, 18195088, 18400692 and 2 more]; SLC27A4 [PMID 9878842, 12856180, 15522816, 15632147, 18195088, 18400692 and 2 more]; SLC27A5 [PMID 10479480, 12856180, 15522816, 15632147, 18195088, 18400692 and 2 more]; SLC34A2 [PMID 8815811, 12750889, 12759754, 12811560, 15632147, 18195088 and 3 more]; SLC34A3 [PMID 8815811, 12750889, 12759754, 12811560, 15632147, 18195088 and 3 more]; SLC36A1 [PMID 11390972, 11959859, 15632147, 18195088, 18400692, 19657969]; SLC38A3 [PMID 10823827, 12845534, 15632147, 18195088, 18400692, 19184091 and 1 more]; SLC38A5 [PMID 10823827, 12845534, 15632147, 18195088, 18400692, 19184091 and 1 more]; SLC4A1 [PMID 11302728, 12027221, 14722772, 15632147, 18195088, 18400692 and 2 more]; SLC4A10 [PMID 14722772, 15632147, 18195088, 18400692, 19184091, 19657969]; SLC4A2 [PMID 11302728, 12027221, 14722772, 15632147, 18195088, 18400692 and 2 more]; SLC4A7 [PMID 10993873, 11875267, 14722772, 15632147, 18195088, 18400692 and 2 more]; SLC4A8 [PMID 14722772, 15632147, 18195088, 18400692, 19184091, 19657969]; SLC4A9 [PMID 11302728, 12027221, 14722772, 15632147, 18195088, 18400692 and 2 more]; SLC5A1 [PMID 1372904, 2490366, 7537337, 7789985, 8063771, 8559252 and 13 more]; SLC5A10 [PMID 1372904, 1415574, 7537337, 7789985, 8282810, 11133510 and 8 more]; SLC5A11 [PMID 1372904, 7537337, 7789985, 12039040, 12133831, 12748858 and 6 more].
CLTRN catalyses a step that precedes the step catalysed by SLC5A12 [PMID 1372904, 1415574, 7537337, 7789985, 8282810, 11133510 and 8 more]; SLC5A2 [PMID 1372904, 1415574, 7537337, 7789985, 8282810, 11133510 and 8 more]; SLC5A3 [PMID 1372904, 1415574, 2490366, 7537337, 7789985, 8063771 and 19 more]; SLC5A5 [PMID 1372904, 2490366, 7537337, 7789985, 8063771, 8559252 and 13 more]; SLC5A7 [PMID 11027560, 11068039, 12675135, 15632147, 18195088, 18400692 and 2 more]; SLC5A9 [PMID 1372904, 1415574, 7537337, 7789985, 8282810, 11133510 and 9 more]; SLC6A1 [PMID 12719981, 15632147, 18195088, 18400692, 19184091, 19657969]; SLC6A11 [PMID 12719981, 15632147, 18195088, 18400692, 19184091, 19657969]; SLC6A12 [PMID 12719981, 15632147, 18195088, 18400692, 19184091, 19657969]; SLC6A13 [PMID 12719981, 15632147, 18195088, 18400692, 19184091, 19657969]; SLC6A2 [PMID 12719981, 15632147, 18195088, 18400692, 19184091, 19657969]; SLC6A3 [PMID 12719981, 15632147, 18195088, 18400692, 19184091, 19657969]; SLC6A4 [PMID 12719981, 15632147, 18195088, 18400692, 19184091, 19657969]; SLC6A5 [PMID 12719981, 15632147, 18195088, 18400692, 19184091, 19657969]; SLC6A6 [PMID 8010975, 12719981, 15632147, 18195088, 18400692, 19184091 and 1 more]; SLC6A7 [PMID 12719981, 15632147, 18195088, 18400692, 19184091, 19657969]; SLC6A8 [PMID 12719981, 15632147, 18195088, 18400692, 19184091, 19657969]; SLC7A5 [PMID 14770309, 14770310, 15632147, 18195088, 18400692, 19657969]; SLC7A6 [PMID 14770309, 14770310, 15632147, 18195088, 18400692, 19657969]; SLC7A9 [PMID 12811560, 15632147, 18195088, 18400692, 19184091, 19657969]; SLC8A2 [PMID 2484986, 12406570, 15632147, 18195088, 18400692, 19184091 and 1 more]; SLC9A1 [PMID 2536298, 2581505, 7631746, 7759094, 8199403, 8595899 and 8 more]; SLC9A2 [PMID 2536298, 2581505, 7631746, 7759094, 8199403, 8595899 and 8 more]; SLC9A3 [PMID 2536298, 2581505, 7631746, 7759094, 8199403, 8595899 and 8 more]; SLC9A4 [PMID 2536298, 2581505, 7631746, 7759094, 8199403, 8595899 and 8 more].
CLTRN catalyses a step that precedes the step catalysed by SLC9A7 [PMID 11279194, 15522866, 15632147, 18195088, 18400692, 19184091 and 1 more]; SLC9A8 [PMID 11279194, 15522866, 15632147, 18195088, 18400692, 19184091 and 1 more].
CLTRN controls transport of the chemical L-proline [PMID 15632147, 18195088, 18400692, 19657969]; Sodium [PMID 15632147, 18195088, 18400692, 19184091, 19657969]; chloride [PMID 15632147, 18195088, 18400692, 19184091, 19657969]; trans-4-hydroxy-L-proline [PMID 15632147, 18195088, 18400692, 19184091, 19657969].
CLTRN is in a complex with SLC6A20.